UST (Homo sapiens): relations recorded in Comparative Toxicogenomics Database
Gene-to-gene relations here were derived automatically, often by joining two papers through a shared chemical. They need not mean that one gene acts on the other.

UST has its expression controlled by TGFB1 [PMID 30165855].
UST is affected by 17beta-estradiol [PMID 30165855]; 4,4'-sulfonyldiphenol [PMID 31601247]; Aflatoxin B2 alpha [PMID 30157460]; Enterolactone [PMID 19167446]; Resveratrol [PMID 19371625]; S-(1,2-dichlorovinyl)-L-cysteine [PMID 35811015]; aflatoxin B1 [PMID 22100608, 30157460]; aflatoxin M1 [PMID 30928695]; aristolochic acid A [PMID 33212167]; bisphenol A [PMID 29275510, 31601247]; calcitriol [PMID 16002434]; carbamazepine [PMID 25979313]; cisplatin [PMID 21791302]; copper(II) sulfate [PMID 19549813]; coumestrol [PMID 19167446]; cyclosporin A [PMID 20106945]; diallyl trisulfide [PMID 34995734]; doxorubicin [PMID 29803840]; ethyl methanesulfonate [PMID 23649840]; formaldehyde [PMID 23649840]; methyl methanesulfonate [PMID 23649840, 26011545]; panobinostat [PMID 21791302]; paracetamol [PMID 26690555, 29067470, 33387578]; progesterone [PMID 20864642]; silicon dioxide [PMID 25895662].
UST is affected by sodium arsenite [PMID 25879800]; sunitinib [PMID 31533062]; temozolomide [PMID 31758290]; valproic acid [PMID 23179753, 27188386, 28001369, 29154799].